Text mining of the figure suggests these Homo sapiens genes: TLR4, MYD88, STAT1
Text mining of the figure suggests these Mus musculus genes: Tlr4, Myd88, Stat1

Caption: P2Y14 receptor-mediated pro-inflammatory responses. LPS-induced TLR4 signaling via MyD88/NF-KB/ERK is a major pathway of macrophage activation. In inflammatory M1 macrophages, LPS/IFNγ-enhanced glycogen metabolism (synthesis and lysis) causes accumulation and release of UDP-glucose, resulting in P2Y14 receptor activation. P2Y14 receptor signaling upregulates expression and phosphorylation of STAT1. Abbreviations: extracellular signal-regulated kinase (ERK); IFN, interferon; LPS, lipopolysaccharide; nuclear factor kappa-Β; MyD88 (myleoid differentiation primary-response protein 88); STAT1, signal transducer and activator of transcription 1; TLR, Toll-like receptor; UDP, uridine diphosphate.
Paper: Control of Macrophage Inflammation by P2Y Purinergic Receptors. Dominik Klaver, et al. Cells. 2021 May;10(5):1098. PMC8147772, F3
Pathway figure: Control of Macrophage Inflammation by P2Y Purinergic Receptors
